# HOP2-MND1 recombination assembly factor complex
Type: complex
Organism: Homo sapiens
Identifier: SIGNOR-C726
Members: MND1, PSMC3IP

Curated causal relations that act on it:
MND1 (Meiotic nuclear division protein 1 homolog) is a component of HOP2-MND1 recombination assembly factor complex (complex).
  Evidence (PMID 24943459; Homo sapiens): The HOP2-MND1 heterodimer is required for progression of homologous recombination in eukaryotes. In vitro, HOP2-MND1 stimulates the DNA strand exchange activities of RAD51 and DMC1.

PSMC3IP (Homologous-pairing protein 2 homolog) is a component of HOP2-MND1 recombination assembly factor complex (complex).
  Evidence (PMID 24943459; Homo sapiens): The HOP2-MND1 heterodimer is required for progression of homologous recombination in eukaryotes. In vitro, HOP2-MND1 stimulates the DNA strand exchange activities of RAD51 and DMC1.